Sodium Selenite
Hydra vulgaris, Comparative Toxicogenomics Database, MeSH D018038

Sodium Selenite results in increased expression of mRNA:
- CAT (PMID 22521743)
